Pathway figure: Biosynthesis of lipopolysaccharide (LPS)
Paper: A Bittersweet Kiss of Gram-Negative Bacteria: The Role of ADP-Heptose in the Pathogenesis of Infection. Karolina Sidor, et al. Microorganisms. 2023 May;11(5). PMC10221265, F1
Possible Homo sapiens genes, matched automatically to the figure's text: EPHB6, DNLZ, AZU1, HDLBP, SLBP, STAM2, HEBP1, IMMT

Caption: Biosynthesis of lipopolysaccharide (LPS). (a) Structure of LPS. (b) Schematic illustration of the ADP-heptose synthesis pathway: GmhA (sedoheptulose 7-phosphate isomerase); bifunctional HldE (D-β-D-heptose 7-phosphate kinase and D-β-D-heptose 1-phosphate adenylyltransferase); GmhB (D-glycero-α,β-D-manno-heptose 1,7-bisphosphate 7-phosphatase); HldD (ADP-D-β-D-heptose epimerase); and the enzymes present in the Neisseria species. In green: HldA (β-D-heptose-7-phosphate kinase) and HldC (β-D-heptose-1-phosphate adenosyltransferase). The nomenclature for genes coding enzymes present in H. pylori is shown in red, and the equivalent names for enzymes are shown on the far right of the pathway
